Pathway: glycerophospholipid metabolism
Organism: Bifidobacterium longum (strain NCC 2705)

Class: Membrane lipid metabolism

Member: Glycerol-3-phosphate dehydrogenase [NAD(P)+], gene gpsA (BL0346), UniProt Q8G7C3, EC 1.1.1.94
  dihydroxyacetone phosphate + NADH + H(+) => sn-glycerol 3-phosphate + NAD(+) [RHEA:11092]
  dihydroxyacetone phosphate + NADPH + H(+) => sn-glycerol 3-phosphate + NADP(+) [RHEA:11096]
  Location: Cytoplasm
  Function: Catalyzes the reduction of the glycolytic intermediate dihydroxyacetone phosphate (DHAP) to sn-glycerol 3-phosphate (G3P), the key precursor for phospholipid synthesis.
  Evidence for the pathway: by sequence model
